MNXR131414: protein-ribulosamine 3-kinase

Reaction: Ribulosamine-lysozyme + ATP = Ribulosamine-lysozyme 3-phosphate + ADP
Not balanced or not checked.
Compounds:
- Ribulosamine-lysozyme (MNXM169010; sabiorkM:27838)
- ATP (MNXM3; chebi:30616), C10H12N5O13P3, charge -4, SMILES NC1=NC=NC2=C1N=CN2[C@@H]1O[C@H](COP(=O)([O-])OP(=O)([O-])OP(=O)([O-])[O-])[C@@H](O)[C@H]1O
- Ribulosamine-lysozyme 3-phosphate (MNXM169011; sabiorkM:27837)
- ADP (MNXM40333; chebi:456216), C10H12N5O10P2, charge -3, SMILES NC1=NC=NC2=C1N=CN2[C@@H]1O[C@H](COP(=O)([O-])OP(=O)([O-])[O-])[C@@H](O)[C@H]1O
EC numbers: 2.7.1.172 (protein-ribulosamine 3-kinase)

The same reaction in each source database:
- SABIO-RK 12624: ATP + Ribulosamine-lysozyme = ADP + Ribulosamine-lysozyme 3-phosphate
